Fructosamine-3-kinase (gene FN3K, UniProt Q9H479, HMDBP09190, locus 17q25.3)

Organism: Homo sapiens
Type: enzyme
EC: 2.7.1.171, 2.7.1.172
General function: Carbohydrate transport and metabolism
Specific function: May initiate a process leading to the deglycation of fructoselysine and of glycated proteins. May play a role in the phosphorylation of 1-deoxy-1-morpholinofructose (DMF), fructoselysine, fructoseglycine, fructose and glycated lysozyme
Domains: Fructosamin_kin (PF03881)

Associated metabolites:
Fructosamine

References:
PMID 15489334, PMID 17924679, PMID 11016445